Compound: 3-Indoleacrylate
KEGG compound C21283
Also called: (2E)-3-(1H-Indol-3-yl)prop-2-enoate; 3-(Indol-3-yl)acrylate

Properties
- Formula: C11H9NO2
- Exact mass: 187.0633
- Mol weight: 187.19

Reactions
- L-Tryptophan <=> 3-Indoleacrylate + Ammonia (R11328, EC 4.3.1.31)
- 3-(Indol-3-yl)acryloyl-CoA + (R)-(Indol-3-yl)lactate <=> 3-Indoleacrylate + (R)-3-(Indol-3-yl)lactoyl-CoA (R12493, EC 2.8.3.17)
- 3-(1H-Indol-3-yl)propanoate + Electron-transferring flavoprotein <=> 3-Indoleacrylate + Reduced electron-transferring flavoprotein (R12536, EC 1.3.8.15)

Cross-references
- PubChem: 318172263
- PDB-CCD: Z5I[PDBj]
